MNXR203758: reaction in the MetaNetX namespace

Reaction: 3H-pyrimido[1,2-alpha]purin-10-one + O2 + H2O = 3H,5H-pyrimido[1,2-alpha]purin-6,10-dione + H2O2
Mass and charge balanced.
Compounds:
- 3H-pyrimido[1,2-alpha]purin-10-one (MNXM1412697; chebi:233250), C8H5N5O, charge 0, SMILES O=C1C2=C(N=C3N=CC=CN13)NC=N2
- O2 (MNXM735438; chebi:15379), O2, charge 0, SMILES O=O
- H2O (WATER; mnx:WATER), H2O, charge 0, SMILES [H]O[H]
- 3H,5H-pyrimido[1,2-alpha]purin-6,10-dione (MNXM1412698; chebi:233251), C8H5N5O2, charge 0, SMILES O=C1C=CN2C(=O)C3=C(N=C2N1)NC=N3
- H2O2 (MNXM732620; chebi:16240), H2O2, charge 0, SMILES [H]OO[H]

The same reaction in each source database:
- Rhea 83655: 3H-pyrimido[1,2-alpha]purin-10-one + O2 + H2O = 3H,5H-pyrimido[1,2-alpha]purin-6,10-dione + H2O2
